Organism: Pseudomonas aeruginosa PAO1
Location: Cytoplasmic Membrane
General function: proteolysis
Specific function: metalloendopeptidase activity, metallopeptidase activity, protein binding involved in protein folding, heat shock protein binding

## Gene Ontology
Component: membrane; plasma membrane
Function: metalloendopeptidase activity; metallopeptidase activity; protein binding involved in protein folding; heat shock protein binding
Process: proteolysis

Protein: hypothetical protein (PA2286)